A lipid-related gene of Macaca mulatta (LIPID MAPS Proteome Database).

Together, these records describe SMPD4, sphingomyelin phosphodiesterase 4, neutral membrane (neutral sphingomyelinase-3) (Macaca mulatta).